Pathway: IMP biosynthesis via de novo pathway
Organism: Mycobacterium tuberculosis (strain ATCC 25618 / H37Rv)

Class: Purine metabolism

Sub-pathway: N(1)-(5-phospho-D-ribosyl)glycinamide from 5-phospho-alpha-D-ribose 1-diphosphate
Step 1 of 2: Amidophosphoribosyltransferase, gene purF (Rv0808), UniProt P9WHQ7, EC 2.4.2.14
  5-phospho-beta-D-ribosylamine + L-glutamate + diphosphate = 5-phospho-alpha-D-ribose 1-diphosphate + L-glutamine + H2O [RHEA:14905]
  Cofactors: Mg(2+), [4Fe-4S] cluster
  Evidence for the pathway: by sequence model
Step 2 of 2: Phosphoribosylamine--glycine ligase, gene purD (Rv0772), UniProt P9WHM9, EC 6.3.4.13
  5-phospho-beta-D-ribosylamine + glycine + ATP = N(1)-(5-phospho-beta-D-ribosyl)glycinamide + ADP + phosphate + H(+) [RHEA:17453]
  Cofactors: Mg(2+), Mn(2+)
  Evidence for the pathway: by sequence model

Sub-pathway: N(2)-formyl-N(1)-(5-phospho-D-ribosyl)glycinamide from N(1)-(5-phospho-D-ribosyl)glycinamide (10-formyl THF route)
Step 1 of 1: Phosphoribosylglycinamide formyltransferase, gene purN (Rv0956), UniProt P9WHM5, EC 2.1.2.2
  N(1)-(5-phospho-beta-D-ribosyl)glycinamide + (6R)-10-formyltetrahydrofolate = N(2)-formyl-N(1)-(5-phospho-beta-D-ribosyl)glycinamide + (6S)-5,6,7,8-tetrahydrofolate + H(+) [RHEA:15053]
  Evidence for the pathway: by sequence model

Sub-pathway: 5-amino-1-(5-phospho-D-ribosyl)imidazole from N(2)-formyl-N(1)-(5-phospho-D-ribosyl)glycinamide
Step 1 of 2: Phosphoribosylformylglycinamidine synthase subunit PurL, gene purL (Rv0803), UniProt P9WHL7, EC 6.3.5.3
  N(2)-formyl-N(1)-(5-phospho-beta-D-ribosyl)glycinamide + L-glutamine + ATP + H2O = 2-formamido-N(1)-(5-O-phospho-beta-D-ribosyl)acetamidine + L-glutamate + ADP + phosphate + H(+) [RHEA:17129]
  Location: Cytoplasm
  Function: Part of the phosphoribosylformylglycinamidine synthase complex involved in the purines biosynthetic pathway. Catalyzes the ATP-dependent conversion of formylglycinamide ribonucleotide (FGAR) and glutamine to yield formylglycinamidine ribonucleotide (FGAM) and glutamate. The FGAM synthase complex is composed of three subunits. PurQ produces an ammonia molecule by converting glutamine to glutamate. PurL transfers the ammonia molecule to FGAR to form FGAM in an ATP-dependent manner. PurS interacts with PurQ and PurL and is thought to assist in the transfer of the ammonia molecule from PurQ to PurL.
  Evidence for the pathway: by sequence model
Step 1 of 2: Phosphoribosylformylglycinamidine synthase subunit PurQ, gene purQ (Rv0788), UniProt P9WHL5, EC 6.3.5.3, 3.5.1.2
  N(2)-formyl-N(1)-(5-phospho-beta-D-ribosyl)glycinamide + L-glutamine + ATP + H2O = 2-formamido-N(1)-(5-O-phospho-beta-D-ribosyl)acetamidine + L-glutamate + ADP + phosphate + H(+) [RHEA:17129]
  L-glutamine + H2O = L-glutamate + NH4(+) [RHEA:15889]
  Location: Cytoplasm
  Evidence for the pathway: by sequence model

Sub-pathway: 5-amino-1-(5-phospho-D-ribosyl)imidazole-4-carboxylate from 5-amino-1-(5-phospho-D-ribosyl)imidazole (N5-CAIR route)
Step 1 of 2: N5-carboxyaminoimidazole ribonucleotide synthase, gene purK (Rv3276c), UniProt P9WHL9, EC 6.3.4.18
  5-amino-1-(5-phospho-beta-D-ribosyl)imidazole + hydrogencarbonate + ATP = 5-carboxyamino-1-(5-phospho-D-ribosyl)imidazole + ADP + phosphate + 2 H(+) [RHEA:19317]
  Function: Catalyzes the ATP-dependent conversion of 5-aminoimidazole ribonucleotide (AIR) and HCO(3)(-) to N5-carboxyaminoimidazole ribonucleotide (N5-CAIR).
  Evidence for the pathway: by sequence model
Step 2 of 2: N5-carboxyaminoimidazole ribonucleotide mutase, gene purE (Rv3275c), UniProt P9WHM1, EC 5.4.99.18
  5-carboxyamino-1-(5-phospho-D-ribosyl)imidazole + H(+) = 5-amino-1-(5-phospho-D-ribosyl)imidazole-4-carboxylate [RHEA:13193]
  Evidence for the pathway: by sequence model

Sub-pathway: 5-amino-1-(5-phospho-D-ribosyl)imidazole-4-carboxamide from 5-amino-1-(5-phospho-D-ribosyl)imidazole-4-carboxylate
Step 1 of 2: Phosphoribosylaminoimidazole-succinocarboxamide synthase, gene purC (Rv0780), UniProt P9WHN1, EC 6.3.2.6
  5-amino-1-(5-phospho-D-ribosyl)imidazole-4-carboxylate + L-aspartate + ATP = (2S)-2-[5-amino-1-(5-phospho-beta-D-ribosyl)imidazole-4-carboxamido]succinate + ADP + phosphate + 2 H(+) [RHEA:22628]

Sub-pathway: 5-formamido-1-(5-phospho-D-ribosyl)imidazole-4-carboxamide from 5-amino-1-(5-phospho-D-ribosyl)imidazole-4-carboxamide (10-formyl THF route)
Step 1 of 1: Bifunctional purine biosynthesis protein PurH, gene purH (Rv0957), UniProt P9WHM7, EC 2.1.2.3, 3.5.4.10
  (6R)-10-formyltetrahydrofolate + 5-amino-1-(5-phospho-beta-D-ribosyl)imidazole-4-carboxamide = 5-formamido-1-(5-phospho-D-ribosyl)imidazole-4-carboxamide + (6S)-5,6,7,8-tetrahydrofolate [RHEA:22192]
  IMP + H2O = 5-formamido-1-(5-phospho-D-ribosyl)imidazole-4-carboxamide [RHEA:18445]
  Evidence for the pathway: by sequence model

Sub-pathway: IMP from 5-formamido-1-(5-phospho-D-ribosyl)imidazole-4-carboxamide
Step 1 of 1: Bifunctional purine biosynthesis protein PurH, gene purH (Rv0957), UniProt P9WHM7, EC 2.1.2.3, 3.5.4.10
  (6R)-10-formyltetrahydrofolate + 5-amino-1-(5-phospho-beta-D-ribosyl)imidazole-4-carboxamide = 5-formamido-1-(5-phospho-D-ribosyl)imidazole-4-carboxamide + (6S)-5,6,7,8-tetrahydrofolate [RHEA:22192]
  IMP + H2O = 5-formamido-1-(5-phospho-D-ribosyl)imidazole-4-carboxamide [RHEA:18445]
  Evidence for the pathway: by sequence model

Sub-pathway: formate from 10-formyl-5,6,7,8-tetrahydrofolate
Step 1 of 1: Formyltetrahydrofolate deformylase, gene purU (Rv2964), UniProt P9WHM3, EC 3.5.1.10
  (6R)-10-formyltetrahydrofolate + H2O = (6S)-5,6,7,8-tetrahydrofolate + formate + H(+) [RHEA:19833]
  Function: Catalyzes the hydrolysis of 10-formyltetrahydrofolate (formyl-FH4) to formate and tetrahydrofolate (FH4).
  Evidence for the pathway: by sequence model
